MNXR101452: Mesaconate--CoA ligase (ADP-forming), mitochondrial

Reaction: 2-methylfumaryl-CoA + ADP + phosphate = mesaconate + ATP + CoA
Mass and charge balanced.
Compounds:
- 2-methylfumaryl-CoA (MNXM1102866; chebi:75635), C26H35N7O19P3S, charge -5, SMILES C/C(=C\C(=O)[O-])C(=O)SCCNC(=O)CCNC(=O)[C@H](O)C(C)(C)COP(=O)([O-])OP(=O)([O-])OC[C@H]1O[C@@H](N2C=NC3=C2N=CN=C3N)[C@H](O)[C@@H]1OP(=O)([O-])[O-]
- ADP (MNXM40333; chebi:456216), C10H12N5O10P2, charge -3, SMILES NC1=NC=NC2=C1N=CN2[C@@H]1O[C@H](COP(=O)([O-])OP(=O)([O-])[O-])[C@@H](O)[C@H]1O
- phosphate (MNXM9; chebi:43474), HO4P, charge -2, SMILES [H]OP(=O)([O-])[O-]
- mesaconate (MNXM1371057; chebi:36986), C5H4O4, charge -2, SMILES C/C(=C\C(=O)[O-])C(=O)[O-]
- ATP (MNXM3; chebi:30616), C10H12N5O13P3, charge -4, SMILES NC1=NC=NC2=C1N=CN2[C@@H]1O[C@H](COP(=O)([O-])OP(=O)([O-])OP(=O)([O-])[O-])[C@@H](O)[C@H]1O
- CoA (MNXM727276; chebi:57287), C21H32N7O16P3S, charge -4, SMILES CC(C)(COP(=O)([O-])OP(=O)([O-])OC[C@H]1O[C@@H](N2C=NC3=C2N=CN=C3N)[C@H](O)[C@@H]1OP(=O)([O-])[O-])[C@@H](O)C(=O)NCCC(=O)NCCS

The same reaction in each source database:
- BiGG MECOALm (Mesaconate--CoA ligase (ADP-forming), mitochondrial): ADP C10H12N5O10P2 + Phosphate + Mesaconyl-CoA = ATP C10H12N5O13P3 + Coenzyme A + Mesaconate;(E)-2-Methyl-2-butenedioic acid
- VMH MECOALm: Coenzyme A + ATP + Mesaconate => ADP + hydrogenphosphate + Mesaconyl-CoA
